Organism: Aspergillus oryzae RIB40
Core enzymes: NRPS

Genes, in cluster order
- aclH (AO090001000024; XP_001818590.1; 549 aa, -): FAD-dependent halogenase AclH
- aclO (AO090001000025; XP_023089477.1; 493 aa, -): cytochrome P450 monooxygenase AclO
- aclL (AO090001000028; XP_023089478.1; 490 aa, +): cytochrome P450 monooxygenase AclL
- aclZ (AO090001000029; XP_023089479.1; 456 aa, -): transcription factor AclZ
- aclK (AO090001000030; XP_001818595.1; 273 aa, -): gamma-glutamyl cyclotransferase AclK
- aclA (AO090001000031; XP_001818596.1; 551 aa, +): major facilitator superfamily transporter AclA
- aclQ (AO090001000032; XP_001818597.1; 804 aa, -): ABC transporter AclQ
- aclI (AO090001000033; XP_001818598.1; 420 aa, +): aminotransferase AclI
- aclF (AO090001000034; XP_001818599.3; 413 aa, +): acetyltransferase AclF
- aclB (AO090001000035; XP_023089480.1; 506 aa, -): cytochrome P450 monooxygenase AclB
- aclR (329 aa, -): thioredoxin reductase AclR
- aclN (AO090001000036; XP_023089481.1; 287 aa, +): 2OG-Fe(II)-dependent dioxygenase AclN
- aclD (AO090001000037; XP_001818602.1; 314 aa, -): thioredoxin reductase AclD
- aclT (AO090001000038; XP_001818603.1; 334 aa, -): thioredoxin reductase AclT
- aclM (AO090001000039; XP_023089482.1; 433 aa, +): methyltransferase AclM
- aclG (AO090001000040; XP_023089483.1; 246 aa, +): glutathione S-transferase AclG
- aclC (AO090001000041; XP_023089484.1; 508 aa, -): cytochrome P450 monooxygenase AclC
- aclJ (AO090001000042; XP_001818607.1; 422 aa, +): dipeptidase AclJ
- aclP (AO090001000043; XP_023089485.1; 1577 aa, -): nonribosomal peptide synthetase AclP
- aclS (AO090001000044; XP_023089486.1; 553 aa, -): transporter AclS
- aclE (AO090001000045; XP_001818610.1; 366 aa, +): dehydrogenase AclE
- aclU (AO090001000046; XP_023089487.1; 414 aa, -): methyltransferase AclU

References: PMID 25302411, doi:10.1002/anie.201407624

The cluster makes aspirochlorine (FunBGCs FBGC00397).